# erb-b2 receptor tyrosine kinase 2
Class: catalytic receptor
Family: Type I RTKs: ErbB (epidermal growth factor) receptor family
Genes: human ERBB2; mouse Erbb2; rat Erbb2

Ligands:
Approved drug: disitamab vedotin (antibody, inhibition; human; PMID 31877330)
Approved drug: margetuximab (antibody, binding, selective; human)
Approved drug: pertuzumab (antibody, inhibition; pIC50 8.0; human)
Approved drug: trastuzumab (antibody, inhibition; human)
Approved drug: acalabrutinib (inhibitor, inhibition; pIC50 6.0; human; PMID 26641137)
Approved drug: afatinib (inhibitor, inhibition; pIC50 7.8; human; PMID 18408761)
Approved drug: dacomitinib (inhibitor, inhibition; pIC50 7.3; human; PMID 22621397)
Approved drug: ibrutinib (inhibitor, inhibition; pIC50 8.2; human; PMID 26641137)
Approved drug: lapatinib (inhibitor, inhibition; pKi 7.9; human; PMID 15374980)
Approved drug: lapatinib (inhibitor, inhibition; pKd 8.1; human; PMID 22037378)
Approved drug: lapatinib (inhibitor, inhibition; pIC50 8.0; human; PMID 12467226)
Approved drug: mifanertinib (inhibitor, inhibition; pIC50 7.9; human)
Approved drug: neratinib (inhibitor, inhibition; pKd 8.2; human; PMID 22037378)
Approved drug: neratinib (inhibitor, inhibition; pIC50 7.2; human; PMID 15173008)
Approved drug: pyrotinib (inhibitor, irreversible inhibition; pIC50 7.4; human; PMID 28115222)
Approved drug: tucatinib (inhibitor, inhibition, selective; pIC50 8.2; human; PMID 32241871)
Approved drug: zongertinib (inhibitor, inhibition; pIC50 7.9; human)
HLX22 (antibody, inhibition; human; PMID 38982548)
MM-111 (antibody, binding, selective; pKd 9.5; human; PMID 22248472)
AEE788 (inhibitor, inhibition; pIC50 8.2; human; PMID 15256466)
BI-4142 (inhibitor, inhibition; pIC50 7.1; human; PMID 35883003)
BI-4142 (inhibitor, inhibition; pIC50 8.0; human; PMID 35883003)
BMS-599626 (inhibitor, inhibition; pIC50 7.5; human; PMID 19821562)
BMS-690514 (inhibitor, inhibition; pIC50 7.7; human; PMID 20166197)
CP-724714 (inhibitor, inhibition; pIC50 7.9; human; PMID 18500794)
CUDC-101 (inhibitor, inhibition, non-selective; pIC50 7.8; human; PMID 20143778)
EGFR/ErbB-2 inhibitor (inhibitor, inhibition; pIC50 7.1; human; PMID 11378364)
EGFR/ErbB-2/ErbB-4 inhibitor (inhibitor, inhibition; pIC50 9.0; human; PMID 16480284)
IAM1363 (inhibitor, inhibition; pIC50 6.7; human)
ORIC-114 (inhibitor, irreversible inhibition; human)
allitinib (inhibitor, inhibition; pIC50 8.5; human; PMID 21789172)
bizrolertinib (inhibitor, inhibition; pIC50 8.0; human)
canertinib (inhibitor, inhibition; pIC50 8.1; human; PMID 10753475)
compound 38 [PMID: 24915291] (inhibitor, inhibition, non-selective; pIC50 8.1; human; PMID 24915291)
falnidamol (inhibitor, inhibition; pIC50 5.5; human; PMID 15199094)
mubritinib (inhibitor, inhibition; pIC50 8.2; human; PMID 16771730)
pirotinib (inhibitor, inhibition; pIC50 8.2; human)
poziotinib (inhibitor, inhibition; pIC50 8.3; human; PMID 21306821)
sapitinib (inhibitor, inhibition; pIC50 7.8; human; PMID 24900741)
selatinib (inhibitor, inhibition; pIC50 8.1; human; PMID 24121234)
tesevatinib (inhibitor, inhibition; pIC50 7.8; human; PMID 17575237)
tuxobertinib (inhibitor, inhibition; pIC50 8.0-8.3; human)